aspartoacylase
Rhea reaction RHEA:10872

Enzyme classification: EC 3.5.1.15, aspartoacylase
Equation: an N-acyl-L-aspartate + H2O = a carboxylate + L-aspartate
Left side:
- an N-acyl-L-aspartate [N-acyl-L-aspartate(2−)]: CHEBI:58497; formula C5H4NO5R, charge -2; SMILES [1*]C(=O)N[C@@H](CC(=O)[O-])C(=O)[O-]
- H2O [water]: CHEBI:15377; formula H2O, charge 0; SMILES O
Right side:
- a carboxylate [carboxylic acid anion]: CHEBI:29067; formula CO2R, charge -1; SMILES [1*]C(=O)[O-]
- L-aspartate [L-aspartate(1−)]: CHEBI:29991; formula C4H6NO4, charge -1; SMILES [NH3+][C@@H](CC(=O)[O-])C(=O)[O-]
Reaction SMILES (left to right): [1*]C(=O)N[C@@H](CC(=O)[O-])C(=O)[O-].[H]O[H]>>[1*]C(=O)[O-].[NH3+][C@@H](CC(=O)[O-])C(=O)[O-]
Status: approved, chemically balanced.
Gene Ontology function: GO:0019807 aspartoacylase activity
Cross-references: MetaCyc ASPARTOACYLASE-RXN; KEGG R00546
Specific form of: an N-acyl-L-amino acid + H2O = an L-alpha-amino acid + a carboxylate (RHEA:15565)
General form of 2 reaction(s):
- N-formyl-L-aspartate + H2O = L-aspartate + formate (RHEA:22040)
- N-acetyl-L-aspartate + H2O = L-aspartate + acetate (RHEA:59408)

Enzymes curated in Swiss-Prot (27 proteins, 27 organisms):
- Homo sapiens (Human): ASPA, Aspartoacylase (P45381; physiological direction left-to-right; experimental; PMID:12706335, PMID:17027983, PMID:18293939, PMID:24036223, PMID:28101991, PMID:8252036)
- Rattus norvegicus (Rat): Aspa, Aspartoacylase (Q9R1T5; physiological direction left-to-right; experimental; PMID:16935940)
- Acaryochloris marina (strain MBIC 11017): AM1_5959, Probable aspartoacylase (B0C2K7; by sequence model)
- Bos taurus (Bovine): ASPA, Aspartoacylase (P46446; physiological direction left-to-right; by similarity)
- Danio rerio (Zebrafish) (Brachydanio rerio): aspa, Aspartoacylase (A8KB34)
- Macaca fascicularis (Crab-eating macaque) (Cynomolgus monkey): ASPA, Aspartoacylase (Q60HH2)
- Mus musculus (Mouse): Aspa, Aspartoacylase (Q8R3P0; physiological direction left-to-right; by similarity)
- Nostoc sp. (strain PCC 7120 / SAG 25.82 / UTEX 2576): alr3912, Probable aspartoacylase (Q8YQC1; by sequence model)
- Parasynechococcus marenigrum (strain WH8102): SYNW1922, Probable aspartoacylase (P59829; by sequence model)
- Pongo abelii (Sumatran orangutan) (Pongo pygmaeus abelii): ASPA, Aspartoacylase (Q5R9E0; physiological direction left-to-right; by similarity)
- Prochlorococcus marinus (strain AS9601): A9601_02421, Probable aspartoacylase (A2BP19; by sequence model)
- Prochlorococcus marinus (strain MIT 9215): P9215_02421, Probable aspartoacylase (A8G2N0; by sequence model)
- Prochlorococcus marinus (strain MIT 9301): P9301_02431, Probable aspartoacylase (A3PAU1; by sequence model)
- Prochlorococcus marinus (strain MIT 9312): PMT9312_0224, Probable aspartoacylase (Q31CV9; by sequence model)
- Prochlorococcus marinus (strain MIT 9313): PMT_1537, Probable aspartoacylase (Q7V5L6)
- Prochlorococcus marinus (strain MIT 9515): P9515_02521, Probable aspartoacylase (A2BUK0; by sequence model)
- Prochlorococcus marinus (strain NATL1A): NATL1_03011, Probable aspartoacylase (A2C055; by sequence model)
- Prochlorococcus marinus (strain NATL2A): PMN2A_1591, Probable aspartoacylase (Q46HE9; by sequence model)
- Prochlorococcus marinus (strain SARG / CCMP1375 / SS120): Pro_0251, Probable aspartoacylase (P72208; by sequence model)
- Prochlorococcus marinus subsp. pastoris (strain CCMP1986 / NIES-2087 / MED4): PMM0222, Probable aspartoacylase (P59830; by sequence model)
- Sus scrofa (Pig): ASPA, Aspartoacylase (B1PK17; physiological direction left-to-right; by similarity)
- Synechococcus sp. (strain CC9605): Syncc9605_0517, Probable aspartoacylase (Q3AM91; by sequence model)
- Synechococcus sp. (strain CC9902): Syncc9902_1819, Probable aspartoacylase (Q3AV13; by sequence model)
- Synechocystis sp. (strain ATCC 27184 / PCC 6803 / Kazusa): slr1705, Probable aspartoacylase (P73211; by sequence model)
- Trichodesmium erythraeum (strain IMS101): Tery_4698, Probable aspartoacylase (Q10VR3; by sequence model)
- Trichormus variabilis (strain ATCC 29413 / PCC 7937) (Anabaena variabilis): Ava_1785, Probable aspartoacylase (Q3MC79; by sequence model)
- Xenopus tropicalis (Western clawed frog) (Silurana tropicalis): aspa, Aspartoacylase (Q28C61)

Literature: PMID:14927637, PMID:28101991, PMID:17027983, PMID:16935940, PMID:24036223
